MID1
Organism: Homo sapiens
Identifier: O15344
Protein name: E3 ubiquitin-protein ligase MID1

Regulation collected from pathway and interaction resources:
1. BIRC6+RPS27A complex activates MID1 [SIGNOR; PMID 34199813]
2. BIRC6+UBA52 complex activates MID1 [SIGNOR; PMID 34199813]
3. BIRC6+UBB complex activates MID1 [SIGNOR; PMID 34199813]
4. BIRC6+UBC complex activates MID1 [SIGNOR; PMID 34199813]
5. PAK1 (Serine/threonine-protein kinase PAK 1) activates MID1 [SIGNOR; PMID 32421151]
6. PPP2CB (Serine/threonine-protein phosphatase 2A catalytic subunit beta isoform) acts on MID1 [HPRD, HPRD-phos; PMID 11371618]
7. RPS27A+UBE2A complex activates MID1 [SIGNOR; PMID 34199813]
8. RPS27A+UBE2B complex activates MID1 [SIGNOR; PMID 34199813]
9. RPS27A+UBE2C complex activates MID1 [SIGNOR; PMID 34199813]
10. RPS27A+UBE2D1 complex activates MID1 [SIGNOR; PMID 34199813]
11. RPS27A+UBE2D2 complex activates MID1 [SIGNOR; PMID 34199813]
12. RPS27A+UBE2D3 complex activates MID1 [SIGNOR; PMID 34199813]
13. RPS27A+UBE2D4 complex activates MID1 [SIGNOR; PMID 34199813]
14. RPS27A+UBE2E1 complex activates MID1 [SIGNOR; PMID 34199813]
15. RPS27A+UBE2E2 complex activates MID1 [SIGNOR; PMID 34199813]
16. RPS27A+UBE2E3 complex activates MID1 [SIGNOR; PMID 34199813]
17. RPS27A+UBE2G1 complex activates MID1 [SIGNOR; PMID 34199813]
18. RPS27A+UBE2G2 complex activates MID1 [SIGNOR; PMID 34199813]
19. RPS27A+UBE2H complex activates MID1 [SIGNOR; PMID 34199813]
20. RPS27A+UBE2I complex activates MID1 [SIGNOR; PMID 34199813]
21. RPS27A+UBE2J1 complex activates MID1 [SIGNOR; PMID 34199813]
22. RPS27A+UBE2J2 complex activates MID1 [SIGNOR; PMID 34199813]
23. RPS27A+UBE2K complex activates MID1 [SIGNOR; PMID 34199813]
24. RPS27A+UBE2L3 complex activates MID1 [SIGNOR; PMID 34199813]
25. RPS27A+UBE2L5 complex activates MID1 [SIGNOR; PMID 34199813]
26. RPS27A+UBE2L6 complex activates MID1 [SIGNOR; PMID 34199813]
27. RPS27A+UBE2M complex activates MID1 [SIGNOR; PMID 34199813]
28. RPS27A+UBE2N complex activates MID1 [SIGNOR; PMID 34199813]
29. RPS27A+UBE2NL complex activates MID1 [SIGNOR; PMID 34199813]
30. RPS27A+UBE2Q1 complex activates MID1 [SIGNOR; PMID 34199813]
31. RPS27A+UBE2Q2 complex activates MID1 [SIGNOR; PMID 34199813]
32. RPS27A+UBE2R2 complex activates MID1 [SIGNOR; PMID 34199813]
33. RPS27A+UBE2S complex activates MID1 [SIGNOR; PMID 34199813]
34. RPS27A+UBE2T complex activates MID1 [SIGNOR; PMID 34199813]
35. RPS27A+UBE2U complex activates MID1 [SIGNOR; PMID 34199813]
36. RPS27A+UBE2V1 complex activates MID1 [SIGNOR; PMID 34199813]
37. RPS27A+UBE2V2 complex activates MID1 [SIGNOR; PMID 34199813]
38. RPS27A+UBE2W complex activates MID1 [SIGNOR; PMID 34199813]
39. RPS27A+UBE2Z complex activates MID1 [SIGNOR; PMID 34199813]
40. UBA52+UBE2A complex activates MID1 [SIGNOR; PMID 34199813]
41. UBA52+UBE2B complex activates MID1 [SIGNOR; PMID 34199813]
42. UBA52+UBE2C complex activates MID1 [SIGNOR; PMID 34199813]
43. UBA52+UBE2D1 complex activates MID1 [SIGNOR; PMID 34199813]
44. UBA52+UBE2D2 complex activates MID1 [SIGNOR; PMID 34199813]
45. UBA52+UBE2D3 complex activates MID1 [SIGNOR; PMID 34199813]
46. UBA52+UBE2D4 complex activates MID1 [SIGNOR; PMID 34199813]
47. UBA52+UBE2E1 complex activates MID1 [SIGNOR; PMID 34199813]
48. UBA52+UBE2E2 complex activates MID1 [SIGNOR; PMID 34199813]
49. UBA52+UBE2E3 complex activates MID1 [SIGNOR; PMID 34199813]
50. UBA52+UBE2G1 complex activates MID1 [SIGNOR; PMID 34199813]
51. UBA52+UBE2G2 complex activates MID1 [SIGNOR; PMID 34199813]
52. UBA52+UBE2H complex activates MID1 [SIGNOR; PMID 34199813]
53. UBA52+UBE2I complex activates MID1 [SIGNOR; PMID 34199813]
54. UBA52+UBE2J1 complex activates MID1 [SIGNOR; PMID 34199813]
55. UBA52+UBE2J2 complex activates MID1 [SIGNOR; PMID 34199813]
56. UBA52+UBE2K complex activates MID1 [SIGNOR; PMID 34199813]
57. UBA52+UBE2L3 complex activates MID1 [SIGNOR; PMID 34199813]
58. UBA52+UBE2L5 complex activates MID1 [SIGNOR; PMID 34199813]
59. UBA52+UBE2L6 complex activates MID1 [SIGNOR; PMID 34199813]
60. UBA52+UBE2M complex activates MID1 [SIGNOR; PMID 34199813]
61. UBA52+UBE2N complex activates MID1 [SIGNOR; PMID 34199813]
62. UBA52+UBE2NL complex activates MID1 [SIGNOR; PMID 34199813]
63. UBA52+UBE2Q1 complex activates MID1 [SIGNOR; PMID 34199813]
64. UBA52+UBE2Q2 complex activates MID1 [SIGNOR; PMID 34199813]
65. UBA52+UBE2R2 complex activates MID1 [SIGNOR; PMID 34199813]
66. UBA52+UBE2S complex activates MID1 [SIGNOR; PMID 34199813]
67. UBA52+UBE2T complex activates MID1 [SIGNOR; PMID 34199813]
68. UBA52+UBE2U complex activates MID1 [SIGNOR; PMID 34199813]
69. UBA52+UBE2V1 complex activates MID1 [SIGNOR; PMID 34199813]
70. UBA52+UBE2V2 complex activates MID1 [SIGNOR; PMID 34199813]
71. UBA52+UBE2W complex activates MID1 [SIGNOR; PMID 34199813]
72. UBA52+UBE2Z complex activates MID1 [SIGNOR; PMID 34199813]
73. UBB+UBE2A complex activates MID1 [SIGNOR; PMID 34199813]
74. UBB+UBE2B complex activates MID1 [SIGNOR; PMID 34199813]
75. UBB+UBE2C complex activates MID1 [SIGNOR; PMID 34199813]
76. UBB+UBE2D1 complex activates MID1 [SIGNOR; PMID 34199813]
77. UBB+UBE2D2 complex activates MID1 [SIGNOR; PMID 34199813]
78. UBB+UBE2D3 complex activates MID1 [SIGNOR; PMID 34199813]
79. UBB+UBE2D4 complex activates MID1 [SIGNOR; PMID 34199813]
80. UBB+UBE2E1 complex activates MID1 [SIGNOR; PMID 34199813]
81. UBB+UBE2E2 complex activates MID1 [SIGNOR; PMID 34199813]
82. UBB+UBE2E3 complex activates MID1 [SIGNOR; PMID 34199813]
83. UBB+UBE2G1 complex activates MID1 [SIGNOR; PMID 34199813]
84. UBB+UBE2G2 complex activates MID1 [SIGNOR; PMID 34199813]
85. UBB+UBE2H complex activates MID1 [SIGNOR; PMID 34199813]
86. UBB+UBE2I complex activates MID1 [SIGNOR; PMID 34199813]
87. UBB+UBE2J1 complex activates MID1 [SIGNOR; PMID 34199813]
88. UBB+UBE2J2 complex activates MID1 [SIGNOR; PMID 34199813]
89. UBB+UBE2K complex activates MID1 [SIGNOR; PMID 34199813]
90. UBB+UBE2L3 complex activates MID1 [SIGNOR; PMID 34199813]
91. UBB+UBE2L5 complex activates MID1 [SIGNOR; PMID 34199813]
92. UBB+UBE2L6 complex activates MID1 [SIGNOR; PMID 34199813]
93. UBB+UBE2M complex activates MID1 [SIGNOR; PMID 34199813]
94. UBB+UBE2N complex activates MID1 [SIGNOR; PMID 34199813]
95. UBB+UBE2NL complex activates MID1 [SIGNOR; PMID 34199813]
96. UBB+UBE2Q1 complex activates MID1 [SIGNOR; PMID 34199813]
97. UBB+UBE2Q2 complex activates MID1 [SIGNOR; PMID 34199813]
98. UBB+UBE2R2 complex activates MID1 [SIGNOR; PMID 34199813]
99. UBB+UBE2S complex activates MID1 [SIGNOR; PMID 34199813]
100. UBB+UBE2T complex activates MID1 [SIGNOR; PMID 34199813]
101. UBB+UBE2U complex activates MID1 [SIGNOR; PMID 34199813]
102. UBB+UBE2V1 complex activates MID1 [SIGNOR; PMID 34199813]
103. UBB+UBE2V2 complex activates MID1 [SIGNOR; PMID 34199813]
104. UBB+UBE2W complex activates MID1 [SIGNOR; PMID 34199813]
105. UBB+UBE2Z complex activates MID1 [SIGNOR; PMID 34199813]
106. UBC+UBE2A complex activates MID1 [SIGNOR; PMID 34199813]
107. UBC+UBE2B complex activates MID1 [SIGNOR; PMID 34199813]
108. UBC+UBE2C complex activates MID1 [SIGNOR; PMID 34199813]
109. UBC+UBE2D1 complex activates MID1 [SIGNOR; PMID 34199813]
110. UBC+UBE2D2 complex activates MID1 [SIGNOR; PMID 34199813]
111. UBC+UBE2D3 complex activates MID1 [SIGNOR; PMID 34199813]
112. UBC+UBE2D4 complex activates MID1 [SIGNOR; PMID 34199813]
113. UBC+UBE2E1 complex activates MID1 [SIGNOR; PMID 34199813]
114. UBC+UBE2E2 complex activates MID1 [SIGNOR; PMID 34199813]
115. UBC+UBE2E3 complex activates MID1 [SIGNOR; PMID 34199813]
116. UBC+UBE2G1 complex activates MID1 [SIGNOR; PMID 34199813]
117. UBC+UBE2G2 complex activates MID1 [SIGNOR; PMID 34199813]
118. UBC+UBE2H complex activates MID1 [SIGNOR; PMID 34199813]
119. UBC+UBE2I complex activates MID1 [SIGNOR; PMID 34199813]
120. UBC+UBE2J1 complex activates MID1 [SIGNOR; PMID 34199813]
121. UBC+UBE2J2 complex activates MID1 [SIGNOR; PMID 34199813]
122. UBC+UBE2K complex activates MID1 [SIGNOR; PMID 34199813]
123. UBC+UBE2L3 complex activates MID1 [SIGNOR; PMID 34199813]
124. UBC+UBE2L5 complex activates MID1 [SIGNOR; PMID 34199813]
125. UBC+UBE2L6 complex activates MID1 [SIGNOR; PMID 34199813]
126. UBC+UBE2M complex activates MID1 [SIGNOR; PMID 34199813]
127. UBC+UBE2N complex activates MID1 [SIGNOR; PMID 34199813]
128. UBC+UBE2NL complex activates MID1 [SIGNOR; PMID 34199813]
129. UBC+UBE2Q1 complex activates MID1 [SIGNOR; PMID 34199813]
130. UBC+UBE2Q2 complex activates MID1 [SIGNOR; PMID 34199813]
131. UBC+UBE2R2 complex activates MID1 [SIGNOR; PMID 34199813]
132. UBC+UBE2S complex activates MID1 [SIGNOR; PMID 34199813]
133. UBC+UBE2T complex activates MID1 [SIGNOR; PMID 34199813]
134. UBC+UBE2U complex activates MID1 [SIGNOR; PMID 34199813]
135. UBC+UBE2V1 complex activates MID1 [SIGNOR; PMID 34199813]
136. UBC+UBE2V2 complex activates MID1 [SIGNOR; PMID 34199813]
137. UBC+UBE2W complex activates MID1 [SIGNOR; PMID 34199813]
138. UBC+UBE2Z complex activates MID1 [SIGNOR; PMID 34199813]
139. AR (Androgen receptor) induces transcription of MID1 [HTRIdb, ReMap, TRRUST, DoRothEA confidence B; PMID 24913494, 20610535]
140. hsa-miR-135b-5p targets the mRNA of MID1 [miRTarBase; PMID 23623609]
141. Dephosphorylation at Ser96 by PPP2CB [HPRD; PMID 11371618]
142. Binding partners, no direction known: BYSL [InnateDB, IntAct; PMID 25416956, 31515488]; EHHADH [HuRI, IntAct; PMID 25416956, 31515488, 32296183]; GMCL1 [HINT, HuRI, IntAct; PMID 25910212, 31515488, 32296183]; IGBP1 [BioGRID, HINT, HPRD, HuRI, IntAct, Lit-BM-17; PMID 22194938, 11371618, 11685209, 11806752, 16434393, 22613722, 23740247, 26496610, 28548391, 29499308, 33961781, 32296183, 20092282, 21454489, 24484909]; MEOX1 [HINT, IntAct; PMID 25910212, 25416956, 31515488]; MID1 [BioGRID, HINT, HPRD, HuRI, IntAct, Lit-BM-17; PMID 10400985, 11331580, 11806752, 21296087, 22829933, 25207814, 28548391, 36820504, 22493164, 25416956, 32296183]; MID1IP1 [BioGRID, HINT, HPRD; PMID 15070402, 33961781]; MID2 [HINT, HPRD, HuRI, IntAct, Lit-BM-17, SPIKE; PMID 11331580, 11806752, 16434393, 25910212, 33961781, 10400985, 25416956, 32296183, 26748699, 16713569]; PTPA [BioGRID, HINT, Lit-BM-17; PMID 15057556, 17438131, 25207814]; UBE2D1 [HINT, HuRI, IntAct, Lit-BM-17, SPIKE; PMID 21143188, 21296087, 25207814, 25278022, 28548391, 36820504, 19549727, 25416956, 32296183]; UBE2D2 [HINT, HuRI, IntAct, Lit-BM-17, SPIKE; PMID 21143188, 22613722, 25207814, 25278022, 19549727, 32296183]; UBE2D3 [HINT, HuRI, IntAct, Lit-BM-17, SPIKE; PMID 21143188, 22613722, 25207814, 25278022, 28760657, 19549727, 25416956, 31515488, 32296183]; UBE2D4 [HINT, HuRI, IntAct, Lit-BM-17, SPIKE; PMID 21143188, 19549727, 32296183]; UBE2E1 [HINT, Lit-BM-17, SPIKE; PMID 21143188, 25207814, 19549727]; UBE2E2 [HINT, HuRI, IntAct, Lit-BM-17; PMID 21143188, 19549727, 21516116, 25416956, 31515488, 32296183]; UBE2E3 [HINT, HuRI, IntAct, Lit-BM-17, SPIKE; PMID 21143188, 19549727, 25416956, 31515488, 32296183]; UBE2L3 [HuRI, IntAct, SPIKE; PMID 19549727, 32296183]; UBE2L6 [HuRI, SPIKE; PMID 19549727]; UBE2N [HINT, Lit-BM-17; PMID 21143188, 19549727]; UBTD1 [HuRI, IntAct; PMID 25416956, 32296183]

Intercellular roles and location: intracellular